Gentamicins
Mus musculus, Comparative Toxicogenomics Database, MeSH D005839

Gentamicins results in increased expression of protein:
- Bax, Casp3, Ddit3, Hspa5, Nos2 (PMID 29751043)
- Hdac1, Hdac3, Hdac4 (PMID 19141081)
- Calb1, Trpv5 (PMID 17652376)
- Nos1, Nos3 (PMID 14751810)
- Hrk (PMID 16239342)
- Prdx3 (PMID 23626763)

Gentamicins results in increased expression of mRNA:
- Bax, Casp3, Ddit3, Hspa5, Nos2 (PMID 29751043)
- Calb1, S100g, Trpv5, Trpv6 (PMID 17652376)
- Ccl2, Tnf (PMID 17442725)
- Hrk (PMID 16239342)
- Prdx3 (PMID 23626763)

Gentamicins results in increased expression of protein mutant form:
- Dmd (PMID 14751810)
- Mecp2 (PMID 19190538)
- Rho (PMID 18644591)

Gentamicins results in decreased expression of mRNA:
- Bcl2 (PMID 29751043)
- Gsr (PMID 32196862)

Gentamicins affects the expression of protein:
- Ckm (PMID 18694830)
- Otof (PMID 24673561)

Gentamicins results in decreased acetylation of protein:
- H2bc4, H4c14 (PMID 19141081)

Gentamicins results in decreased expression of protein:
- Bcl2 (PMID 29751043)

Gentamicins results in increased activity of protein:
- Casp3 (PMID 16239342)

Gentamicins results in increased cleavage of protein:
- Casp3 (PMID 31021006)

Gentamicins results in decreased activity of protein:
- Gsr (PMID 32196862)

Interactions in context:
- [Gentamicins results in increased expression of DMD protein mutant form] which results in increased expression of AQP4 protein (PMID 18694830)
- baicalin inhibits the reaction [Gentamicins results in increased expression of BAX mRNA] (PMID 31021006)
- baicalin inhibits the reaction [Gentamicins results in increased expression of BAX protein] (PMID 31021006)
- baicalin inhibits the reaction [Gentamicins results in decreased expression of BCL2 mRNA] (PMID 31021006)
- baicalin inhibits the reaction [Gentamicins results in decreased expression of BCL2 protein] (PMID 31021006)
- BCL2 protein results in decreased susceptibility to Gentamicins (PMID 19151550)
- ursodoxicoltaurine inhibits the reaction [Gentamicins results in decreased expression of BCL2 mRNA] (PMID 29751043)
- ursodoxicoltaurine inhibits the reaction [Gentamicins results in decreased expression of BCL2 protein] (PMID 29751043)
- CALR protein affects the abundance of Gentamicins (PMID 21785162)
- CALR protein binds to Gentamicins (PMID 21785162)
- CALR protein results in decreased susceptibility to Gentamicins (PMID 21785162)
- baicalin inhibits the reaction [Gentamicins results in increased cleavage of CASP3 protein] (PMID 31021006)
- HRK affects the reaction [Gentamicins results in increased activity of CASP3 protein] (PMID 16239342)
- ursodoxicoltaurine inhibits the reaction [Gentamicins results in increased expression of CASP3 mRNA] (PMID 29751043)
- ursodoxicoltaurine inhibits the reaction [Gentamicins results in increased expression of CASP3 protein] (PMID 29751043)
- Gentamicins promotes the reaction [Lipopolysaccharides results in increased expression of CCL2 mRNA] (PMID 17442725)
- Gentamicins promotes the reaction [Lipopolysaccharides results in increased expression of CCL2 protein] (PMID 17442725)
- ursodoxicoltaurine inhibits the reaction [Gentamicins results in increased expression of DDIT3 mRNA] (PMID 29751043)
- ursodoxicoltaurine inhibits the reaction [Gentamicins results in increased expression of DDIT3 protein] (PMID 29751043)
- DMD protein affects the reaction [Gentamicins results in increased expression of NOS1 protein] (PMID 14751810)
- [Gentamicins results in increased expression of DMD protein mutant form] which affects the expression of NOS3 protein (PMID 14751810)
- trichostatin A inhibits the reaction [Gentamicins results in decreased acetylation of H2BC4 protein] (PMID 19141081)
- trichostatin A inhibits the reaction [Gentamicins results in decreased acetylation of H4C14 protein] (PMID 19141081)
- Carnitine inhibits the reaction [Gentamicins results in increased expression of HRK mRNA] (PMID 16239342)
- Carnitine inhibits the reaction [Gentamicins results in increased expression of HRK protein] (PMID 16239342)
- HSF1 protein affects the susceptibility to Gentamicins (PMID 18512096)
- HSP90B1 protein binds to Gentamicins (PMID 21785162)
- ursodoxicoltaurine inhibits the reaction [Gentamicins results in increased expression of HSPA5 mRNA] (PMID 29751043)
- ursodoxicoltaurine inhibits the reaction [Gentamicins results in increased expression of HSPA5 protein] (PMID 29751043)
- [Gentamicins co-treated with Vancomycin co-treated with Cefoxitin co-treated with Metronidazole] inhibits the reaction [Fluorides results in increased expression of IFNG mRNA] (PMID 37269894)
- [Gentamicins co-treated with Vancomycin co-treated with Cefoxitin co-treated with Metronidazole] inhibits the reaction [Fluorides results in increased expression of IKBKB mRNA] (PMID 37269894)
- [Gentamicins co-treated with Vancomycin co-treated with Cefoxitin co-treated with Metronidazole] inhibits the reaction [Fluorides results in increased expression of IL10 mRNA] (PMID 37269894)
- Gentamicins promotes the reaction [Lipopolysaccharides results in increased expression of IL10 mRNA] (PMID 17442725)
- [Gentamicins co-treated with Vancomycin co-treated with Cefoxitin co-treated with Metronidazole] inhibits the reaction [Fluorides results in increased expression of IL1B mRNA] (PMID 37269894)
- [Gentamicins co-treated with Vancomycin co-treated with Cefoxitin co-treated with Metronidazole] inhibits the reaction [Fluorides results in increased expression of IL6 mRNA] (PMID 37269894)
- [Gentamicins co-treated with Vancomycin co-treated with Cefoxitin co-treated with Metronidazole] inhibits the reaction [Fluorides results in increased expression of MYD88 mRNA] (PMID 37269894)
- Gentamicins promotes the reaction [Lipopolysaccharides results in increased expression of NOS2 mRNA] (PMID 17442725)
- ursodoxicoltaurine inhibits the reaction [Gentamicins results in increased expression of NOS2 mRNA] (PMID 29751043)
- ursodoxicoltaurine inhibits the reaction [Gentamicins results in increased expression of NOS2 protein] (PMID 29751043)
- 4-phenylenediamine promotes the reaction [Gentamicins results in increased expression of PRDX3 protein] (PMID 23626763)
- [Gentamicins co-treated with Vancomycin co-treated with Cefoxitin co-treated with Metronidazole] inhibits the reaction [Fluorides results in increased expression of RELA mRNA] (PMID 37269894)
- Gentamicins results in decreased phosphorylation of and results in decreased activity of and results in decreased localization of RELA protein (PMID 18694830)
- [Gentamicins co-treated with Vancomycin co-treated with Cefoxitin co-treated with Metronidazole] inhibits the reaction [Fluorides results in increased expression of TGFB1 mRNA] (PMID 37269894)
- [Gentamicins co-treated with Vancomycin co-treated with Cefoxitin co-treated with Metronidazole] inhibits the reaction [Fluorides results in increased expression of TLR2 mRNA] (PMID 37269894)
- [Gentamicins co-treated with Vancomycin co-treated with Cefoxitin co-treated with Metronidazole] inhibits the reaction [Fluorides results in increased expression of TNF mRNA] (PMID 37269894)
- Gentamicins inhibits the reaction [Lipopolysaccharides results in increased expression of TNF protein] (PMID 17699551)
- Gentamicins promotes the reaction [Lipopolysaccharides results in increased expression of TNF mRNA] (PMID 17442725, 17699551)
- Gentamicins promotes the reaction [Lipopolysaccharides results in increased expression of TNF protein] (PMID 17442725)
- [Gentamicins co-treated with Vancomycin co-treated with Cefoxitin co-treated with Metronidazole] inhibits the reaction [Fluorides results in increased expression of TRAF6 mRNA] (PMID 37269894)
- Gentamicins inhibits the reaction [allyl isothiocyanate results in increased activity of TRPA1 protein] (PMID 15843607)

Effects on cell and tissue processes:
- Gentamicins results in increased apoptotic process, in Organ of Corti, Cell Line (PMID 12566691)
- 4-phenylenediamine inhibits the reaction [Gentamicins results in increased cell death], in Hair Cells, Auditory (PMID 23626763)
- Acetylcysteine inhibits the reaction [Gentamicins results in increased cell death], in Organ of Corti, Cell Line (PMID 12566691)
- Ascorbic Acid inhibits the reaction [Gentamicins results in increased cell death], in Organ of Corti, Cell Line (PMID 12566691)
- Gentamicins inhibits the reaction [[9-cis-retinal results in increased cellular response to high light intensity] which results in increased cell death], in Photoreceptor Cells, Cell Line (PMID 24519941)
- Gentamicins results in increased cell death, in Hair Cells, Auditory (PMID 23626763)
- Gentamicins results in increased cell death, in Cochlea, Cell Line, Transformed (PMID 29751043)
- Gentamicins results in increased cell death, in Cochlea, Hair Cells, Auditory, Inner, Cells, Cultured (PMID 29751043)
- Gentamicins results in increased cell death, in Cochlea, Hair Cells, Auditory, Outer, Cells, Cultured (PMID 29751043)
- Glutathione inhibits the reaction [Gentamicins results in increased cell death], in Organ of Corti, Cell Line (PMID 12566691)
- Go 6976 inhibits the reaction [Gentamicins results in increased cell death], in Organ of Corti, Cell Line (PMID 12566691)
- Ro 32-0432 inhibits the reaction [Gentamicins results in increased cell death], in Organ of Corti, Cell Line (PMID 12566691)
- ursodoxicoltaurine inhibits the reaction [Gentamicins results in increased cell death], in Cochlea, Hair Cells, Auditory, Inner, Cells, Cultured (PMID 29751043)
- ursodoxicoltaurine inhibits the reaction [Gentamicins results in increased cell death], in Cochlea, Hair Cells, Auditory, Outer, Cells, Cultured (PMID 29751043)
- Gentamicins results in decreased cell growth, in Cochlea, Cell Line, Transformed (PMID 29751043)
- ursodoxicoltaurine inhibits the reaction [Gentamicins results in decreased cell growth], in Cochlea, Cell Line, Transformed (PMID 29751043)
- Gentamicins results in decreased cell population proliferation, in Organ of Corti, Cell Line (PMID 12566691)
- Gentamicins affects glutathione biosynthetic process, in Liver (PMID 32196862)
- Gentamicins affects glutathione biosynthetic process, in Kidney (PMID 32196862)
- [Gentamicins affects glutathione biosynthetic process] which results in decreased abundance of Glutathione, in Liver (PMID 32196862)
- [Gentamicins affects glutathione biosynthetic process] which results in decreased abundance of Glutathione, in Kidney (PMID 32196862)
- Gentamicins results in decreased histone acetylation, in Organ of Corti (PMID 23558232)
- baicalin inhibits the reaction [Gentamicins affects metabolic process], in Organ of Corti, Cell Line (PMID 31021006)
- Gentamicins affects metabolic process, in Organ of Corti, Cell Line (PMID 31021006)
- Gentamicins results in increased nitric oxide biosynthetic process, in Cochlea, Cells, Cultured (PMID 29751043)
- Gentamicins results in increased nitric oxide biosynthetic process, in Cochlea, Cell Line, Transformed (PMID 29751043)
- ursodoxicoltaurine inhibits the reaction [Gentamicins results in increased nitric oxide biosynthetic process], in Cochlea, Cells, Cultured (PMID 29751043)
- ursodoxicoltaurine inhibits the reaction [Gentamicins results in increased nitric oxide biosynthetic process], in Cochlea, Cell Line, Transformed (PMID 29751043)
- baicalin inhibits the reaction [Gentamicins results in increased positive regulation of apoptotic process], in Organ of Corti, Cell Line (PMID 31021006)
- Gentamicins results in increased positive regulation of apoptotic process, in Organ of Corti, Cell Line (PMID 31021006)
- baicalin inhibits the reaction [Gentamicins results in increased positive regulation of mitochondrial depolarization], in Organ of Corti, Cell Line, Mitochondria (PMID 31021006)
- Gentamicins results in increased positive regulation of mitochondrial depolarization, in Organ of Corti, Cell Line, Mitochondria (PMID 31021006)
- baicalin inhibits the reaction [Gentamicins results in increased positive regulation of reactive oxygen species biosynthetic process], in Organ of Corti, Cell Line (PMID 31021006)
- Gentamicins results in increased positive regulation of reactive oxygen species biosynthetic process, in Organ of Corti, Cell Line (PMID 31021006)
- Gentamicins results in increased protein modification process, in Cochlea, Cell Line, Transformed (PMID 29751043)
- Gentamicins results in increased protein modification process, in Cochlea, Cells, Cultured (PMID 29751043)
- ursodoxicoltaurine inhibits the reaction [Gentamicins results in increased protein modification process], in Cochlea, Cell Line, Transformed (PMID 29751043)
- ursodoxicoltaurine inhibits the reaction [Gentamicins results in increased protein modification process], in Cochlea, Cells, Cultured (PMID 29751043)
